# Parp2-Pparg-Rxra complex
Organism: Mus musculus
Source: CORUM 5.0

Subunits:
Parp2
Pparg
Rxra